Col2a1 (MGI:MGI:88452)
GO-CAM causal activity model. Organism: Mus musculus.

Annotated activities:
- Col2a1 acts causally upstream of or within chondrocyte differentiation (occurs in endochondral bone; results in acquisition of features of chondrocyte) [mutant phenotype: PMID 11680679]
- Col2a1 acts causally upstream of or within skeletal system morphogenesis [mutant phenotype: PMID 9915573]
- Col2a1 acts causally upstream of or within collagen fibril organization (occurs in cartilage) [mutant phenotype: PMID 9022054]
- Col2a1 acts causally upstream of or within collagen fibril organization (occurs in articular cartilage) [mutant phenotype: PMID 11171689]
- Col2a1 acts causally upstream of or within negative regulation of extrinsic apoptotic signaling pathway in absence of ligand [mutant phenotype: PMID 9299161]
- Col2a1 acts causally upstream of or within regulation of gene expression (occurs in cartilage; occurs in chondrocyte; input Bcl2) [mutant phenotype: PMID 9299161]
- Col2a1 acts causally upstream of or within cartilage development (results in development of cervical intervertebral disc) [mutant phenotype: PMID 9832566]
- Col2a1 acts causally upstream of or within anterior head development [mutant phenotype: PMID 26234751]
- Col2a1 acts causally upstream of or within bone development (results in development of scapula) [mutant phenotype: PMID 11254354]
- Col2a1 acts causally upstream of or within cartilage development (results in development of Meckel's cartilage) [mutant phenotype: PMID 10100048]
- Col2a1 acts causally upstream of or within cartilage development (results in development of long bone epiphysis) [mutant phenotype: PMID 7276808, PMID 7590256]
- Col2a1 acts causally upstream of or within cartilage development (results in development of thoracic vertebral cartilage condensation) [mutant phenotype: PMID 9832566]
- Col2a1 acts causally upstream of or within roof of mouth development (results in development of secondary palate) [mutant phenotype: PMID 7276808]
- Col2a1 acts causally upstream of or within cartilage condensation [mutant phenotype: PMID 3070812]
- Col2a1 acts causally upstream of or within cartilage development (results in development of nasal septum) [mutant phenotype: PMID 7590256]
- Col2a1 acts causally upstream of or within cartilage development involved in endochondral bone morphogenesis (results in development of endochondral bone) [mutant phenotype: PMID 11680679]
- Col2a1 acts causally upstream of or within cartilage development (results in development of cartilaginous joint) [mutant phenotype: PMID 9061443]
- Col2a1 acts causally upstream of or within cellular response to BMP stimulus [direct assay: PMID 20501701]
- Col2a1 acts causally upstream of or within proteoglycan metabolic process [mutant phenotype: PMID 3070812]
- Col2a1 acts causally upstream of or within bone development (results in development of ilium) [mutant phenotype: PMID 11254354]
- Col2a1 acts causally upstream of or within tissue homeostasis (occurs in skeletal joint) [mutant phenotype: PMID 11237662]
- Col2a1 acts causally upstream of or within chondrocyte differentiation (occurs in long bone epiphysis) [mutant phenotype: PMID 7590256]
- Col2a1 acts causally upstream of or within cartilage development (results in development of intervertebral disc) [mutant phenotype: PMID 11680679]
- Col2a1 acts causally upstream of or within collagen fibril organization [mutant phenotype: PMID 3070812]
- Col2a1 acts causally upstream of or within inner ear development (results in development of otic cartilage) [mutant phenotype: PMID 10100048]
- Col2a1 acts causally upstream of or within limb morphogenesis [mutant phenotype: PMID 10100048]
- Col2a1 acts causally upstream of or within cartilage development (results in development of otic cartilage) [mutant phenotype: PMID 10100048, PMID 9165353]
- Col2a1 acts causally upstream of or within inner ear morphogenesis [mutant phenotype: PMID 9165353]
- Col2a1 acts causally upstream of or within proteoglycan metabolic process (occurs in long bone epiphysis) [mutant phenotype: PMID 7276808]
- Col2a1 acts causally upstream of or within heart morphogenesis [mutant phenotype: PMID 7590256]
- Col2a1 acts causally upstream of or within endochondral ossification (occurs in limb bone) [mutant phenotype: PMID 10100048]
- Col2a1 acts causally upstream of or within cartilage development involved in endochondral bone morphogenesis (results in development of hypertrophic cartilage zone) [mutant phenotype: PMID 9022054]
- Col2a1 acts causally upstream of or within collagen fibril organization (occurs in long bone epiphysis) [mutant phenotype: PMID 7590256]
- Col2a1 acts causally upstream of or within cartilage development (results in development of articular cartilage) [mutant phenotype: PMID 11171689]
- Col2a1 has platelet-derived growth factor binding [sequence orthology: GO_REF:0000008]
- Col2a1 has proteoglycan binding [sequence orthology: PMID 29030641]
Other statements:
- Col2a1 (located in basement membrane (part of ciliary epithelium; part of epithelial cell)) [direct assay: PMID 11273670]
- Col2a1 (located in cytoplasm (part of chondrocyte)) [direct assay: PMID 14614991]
- Col2a1 (located in extracellular matrix (part of cartilage)) [direct assay: PMID 9449075]
- Col2a1 (located in extracellular matrix (part of epiphyseal plate)) [direct assay: PMID 22206015]
- Col2a1 (located in extracellular matrix (part of hypertrophic cartilage zone)) [direct assay: PMID 9449075]
- Col2a1 (located in extracellular matrix (part of inner ear)) [direct assay: PMID 1879364]
- Col2a1 (located in extracellular matrix (part of tibia)) [direct assay: PMID 16079159]
- Col2a1 (located in extracellular matrix) [direct assay: PMID 24191021]
- Col2a1 (located in extracellular region) [direct assay: PMID 12799063]
- Col2a1 (part of collagen trimer (part of epiphyseal plate)) [direct assay: PMID 20812917]
- Col2a1 (part of collagen trimer) [direct assay: PMID 17683922]
- Col2a1 (part of collagen type II trimer (located in chondrocyte (part of humerus))) [direct assay: PMID 9880238]
- Col2a1 (part of collagen type II trimer (located in chondrocyte (part of scapula))) [direct assay: PMID 9880238]
- Col2a1 (part of collagen type II trimer (part of long bone epiphysis)) [mutant phenotype: PMID 7276808]